Relations of Homo sapiens SLC7A13 in Comparative Toxicogenomics Database, through Pathway Commons

SLC7A13 is affected by aflatoxin B1 [PMID 27153756]; benzo[a]pyrene [PMID 27901495]; valproic acid [PMID 29154799].